MNXR203744: reaction in the MetaNetX namespace

Reaction: S-adenosyl-L-homocysteine (MNXM1102167) + (1S,4S)-4-[(4-methoxyphenyl)methyl]-2-methyl-2,5-diazaspiro[bicyclo[3.2.1]octane-6,1'-cyclohexan]-4'-one (MNXM1412645) + H(+) (MNXM1) = S-adenosyl-L-methionine (MNXM1363767) + (1S,4S)-4-[(4-methoxyphenyl)methyl]-2,5-diazaspiro[bicyclo[3.2.1]octane-6,1'-cyclohexan]-4'-one (MNXM1412644)
Mass and charge balanced.
Compounds:
- S-adenosyl-L-homocysteine (MNXM1102167; chebi:57856), C14H20N6O5S, charge 0, SMILES NC1=NC=NC2=C1N=CN2[C@@H]1O[C@H](CSCC[C@H]([NH3+])C(=O)[O-])[C@@H](O)[C@H]1O
- (1S,4S)-4-[(4-methoxyphenyl)methyl]-2-methyl-2,5-diazaspiro[bicyclo[3.2.1]octane-6,1'-cyclohexan]-4'-one (MNXM1412645; chebi:233178), C20H29N2O2, charge 1, SMILES COC1=CC=C(C[C@H]2CN(C)[C@@H]3C[NH+]2C2(CCC(=O)CC2)C3)C=C1
- H(+) (MNXM1; mnx:PROTON), H, charge 1, SMILES [H+]
- S-adenosyl-L-methionine (MNXM1363767; chebi:59789), C15H23N6O5S, charge 1, SMILES C[S+](CC[C@H]([NH3+])C(=O)[O-])C[C@H]1O[C@@H](N2C=NC3=C2N=CN=C3N)[C@H](O)[C@@H]1O
- (1S,4S)-4-[(4-methoxyphenyl)methyl]-2,5-diazaspiro[bicyclo[3.2.1]octane-6,1'-cyclohexan]-4'-one (MNXM1412644; chebi:233177), C19H27N2O2, charge 1, SMILES COC1=CC=C(C[C@H]2CN[C@@H]3C[NH+]2C2(CCC(=O)CC2)C3)C=C1

The same reaction in each source database:
- Rhea 83599: (1S,4S)-4-[(4-methoxyphenyl)methyl]-2,5-diazaspiro[bicyclo[3.2.1]octane-6,1'-cyclohexan]-4'-one + S-adenosyl-L-methionine = (1S,4S)-4-[(4-methoxyphenyl)methyl]-2-methyl-2,5-diazaspiro[bicyclo[3.2.1]octane-6,1'-cyclohexan]-4'-one + S-adenosyl-L-homocysteine + H(+)
